Schematic pathway diagram of the Arthrospira core metabolic process for the production of the chemical building blocks used as the precursors of high-value compounds discussed in this review
Systems biology and metabolic engineering of Arthrospira cell factories. Amornpan Klanchui, et al. Comput Struct Biotechnol J. 2012;3:e201210015. PMC3962090, F2

Schematic pathway diagram of the Arthrospira core metabolic process for the production of the chemical building blocks used as the precursors of high-value compounds discussed in this review. Abbreviations are: ADPG, ADP-glucose; G6P, glucose-6-phosphate; F6P, fructose-6-phosphate; FBP, fructose 1, 6-bisphosphate; GAP, glyceraldehyde phosphate; DHAP, dihydroxyacetone phosphate; 3PG, 1,3-bisphosphoglycerate; Pyr, pyruvate; AcCoA, acetyl-CoA; FD, hydrogenase-ferredoxin; PS I, photosystem I; PS II, photosystem II.
